MNXR173183: Dolichyl-beta-D-mannosyl-phosphate dolichylphosphohydrolase

Reaction: dolichyl phosphate + beta-D-mannose = dolichyl beta-D-mannosyl phosphate + H2O
Mass and charge balanced.
Compounds:
- dolichyl phosphate (MNXM1107957; chebi:16214), C25H45O4P, charge 0, SMILES CC(C)=CCC/C(C)=C/CC/C(C)=C/CC/C(C)=C\CCC(C)CCOP(=O)(O)O
- beta-D-mannose (MNXM731842; chebi:28563), C6H12O6, charge 0, SMILES OC[C@H]1O[C@@H](O)[C@@H](O)[C@@H](O)[C@@H]1O
- dolichyl beta-D-mannosyl phosphate (MNXM733595; chebi:17624), C31H55O9P, charge 0, SMILES CC(C)=CCC/C(C)=C/CC/C(C)=C/CC/C(C)=C\CCC(C)CCOP(=O)(O)O[C@@H]1O[C@H](CO)[C@@H](O)[C@H](O)[C@@H]1O
- H2O (WATER; mnx:WATER), H2O, charge 0, SMILES [H]O[H]
EC numbers: 3.1.4.49 (dolichylphosphate-mannose phosphodiesterase)

The same reaction in each source database:
- ModelSEED rxn15178 (Dolichyl-beta-D-mannosyl-phosphate dolichylphosphohydrolase; R01328): H2O + Dolichyl phosphate D-mannose = H+ + beta-D-Mannose + Dolichyl phosphate
